MNXR121091: flavonol synthase

Reaction: 2-oxoglutarate (MNXM1368744) + a (2R,3R)-dihydroflavonol (MNXM730549) + O2 (MNXM735438) = CO2 (MNXM13) + succinate (MNXM25) + a flavonol (MNXM737530) + H2O (WATER)
Mass and charge balanced.
Compounds:
- 2-oxoglutarate (MNXM1368744; chebi:16810), C5H4O5, charge -2, SMILES O=C([O-])CCC(=O)C(=O)[O-]
- a (2R,3R)-dihydroflavonol (MNXM730549; metacycM:2R-3R-Dihydroflavonols), C15H3O3*9, charge 0, SMILES [*]C1=C([*])C([*])=C([C@H]2OC3=C(C(=O)[C@@H]2O)C([*])=C([*])C([*])=C3[*])C([*])=C1[*]
- O2 (MNXM735438; chebi:15379), O2, charge 0, SMILES O=O
- CO2 (MNXM13; chebi:16526), CO2, charge 0, SMILES O=C=O
- succinate (MNXM25; chebi:30031), C4H4O4, charge -2, SMILES O=C([O-])CCC(=O)[O-]
- a flavonol (MNXM737530; metacycM:Flavonols), C15HO3*9, charge 0, SMILES [*]C1=C([*])C([*])=C(C2=C(O)C(=O)C3=C(O2)C([*])=C([*])C([*])=C3[*])C([*])=C1[*]
- H2O (WATER; mnx:WATER), H2O, charge 0, SMILES [H]O[H]
EC numbers: 1.14.20.6 (flavonol synthase)

The same reaction in each source database:
- MetaCyc RXN-17679: a (2R,3R)-dihydroflavonol + 2-oxoglutarate + dioxygen = a flavonol + succinate + CO2 + H2O
